EC 1.4.4.2: glycine dehydrogenase (aminomethyl-transferring) (BRENDA) (part 2 of 2)
Reaction: glycine + [glycine-cleavage complex H protein]-N6-lipoyl-L-lysine = [glycine-cleavage complex H protein]-S-aminomethyl-N6-dihydrolipoyl-L-lysine + CO2

Engel, N.; van den Daele, K.; Kolukisaoglu, U.; Morgenthal, K.; Weckwerth, W.; Paernik, T.; Keerberg, O.; Bauwe, H. Deletion of glycine decarboxylase in Arabidopsis is lethal under nonphotorespiratory conditions (2007), Plant Physiol., 144, 1328-1335.
Organisms: Arabidopsis thaliana
Localisation: mitochondrion
Source tissue: leaf
Variants: knockout of glycine decarboxylase P-protein is lethal under nonphotorespiratory conditions
Names used: GDC; glycine decarboxylase; P protein

Engelmann, S.; Wiludda, C.; Burscheidt, J.; Gowik, U.; Schlue, U.; Koczor, M.; Streubel, M.; Cossu, R.; Bauwe, H.; Westhoff, P. The gene for the P-subunit of glycine decarboxylase from the C4 species Flaveria trinervia: analysis of transcriptional control in transgenic Flaveria bidentis (C4) and Arabidopsis (C3) (2008), Plant Physiol., 146, 1773-1785.
Organisms: Flaveria trinervia
Substrates and products: glycine + lipoylprotein -> S-aminomethyldihydrolipoylprotein + CO2
Source tissue: bundle sheath cell; leaf; vascular bundle
Cloning: expressed in Flaveria bidentis (C4) and Arabidopsis thaliana (C3)
Names used: GDC; GLDP (serves as the actual decarboxylating unit of GDC); glycine decarboxylase; P-subunit (serves as the actual decarboxylating unit of GDC)

Hasse, D.; Mikkat, S.; Hagemann, M.; Bauwe, H. Alternative splicing produces an H-protein with better substrate properties for the P-protein of glycine decarboxylase (2009), FEBS J., 276, 6985-6991.
Organisms: Flaveria trinervia
Substrates and products: glycine + lipoylprotein -> S-aminomethyldihydrolipoylprotein + CO2; the GDC H-protein (GLDH) has no catalytic activity itself but interacts via its lipoyl arm one after the other with the three other GDC subunits, P-protein (EC 1.4.4.2), T-protein (EC 2.1.2.10), and L-protein (EC 1.8.1.4); the GDC H-protein is a substrate for P-protein of glycine decarboxylase
Cofactors: pyridoxal 5'-phosphate
Localisation: mitochondrion
Cloning: expressed in Escherichia coli BL21(DE3) cells
Purification: Q-Sepharose column chromatography and Sephacryl S-100 gel filtration
Names used: GDC; GLDH; glycine decarboxylase

Kawaguchi, H.; Okamoto, S.; Sikdar, D.; Kume, A.; Li, F.; Mohafez, O.M.; Shehata, M.H.; Hiraga, K. Genomic organization of regions that regulate chicken glycine decarboxylase gene transcription: physiological and pathological implications (2009), Gene, 432, 7-18.
Organisms: Gallus gallus
Protein: GLDC (P15505)
Natural substrates and products: glycine + lipoylprotein -> S-aminomethyldihydrolipoylprotein + CO2
Cofactors: pyridoxal 5'-phosphate
Source tissue: liver
Names used: GDC

Kikuchi, G.; Motokawa, Y.; Yoshida, T.; Hiraga, K. Glycine cleavage system: reaction mechanism, physiological significance, and hyperglycinemia (2008), Proc. Jpn. Acad. Ser. B Phys. Biol. Sci., 84, 246-263.
Organisms: Escherichia coli, Gallus gallus, Gottschalkia acidurici, Homo sapiens, Peptoclostridium acidaminophilum, Pisum sativum, Thermus thermophilus
Function: physiological function (part of glycine cleavage system) [Gallus gallus, Thermus thermophilus, Escherichia coli, Homo sapiens, Pisum sativum, Gottschalkia acidurici, Peptoclostridium acidaminophilum]
Subunits: dimer (dimer of heterodimer) [Thermus thermophilus, Gottschalkia acidurici, Peptoclostridium acidaminophilum]; homodimer [Gallus gallus, Escherichia coli, Homo sapiens, Pisum sativum]
Molecular weight: 200000 Da (value about) [Gallus gallus, Thermus thermophilus, Escherichia coli, Homo sapiens, Pisum sativum, Gottschalkia acidurici, Peptoclostridium acidaminophilum]
Names used: glycine dehydrogenase [Gallus gallus, Thermus thermophilus, Escherichia coli, Homo sapiens, Pisum sativum, Gottschalkia acidurici, Peptoclostridium acidaminophilum]; P-protein [Gallus gallus, Thermus thermophilus, Escherichia coli, Homo sapiens, Pisum sativum, Gottschalkia acidurici, Peptoclostridium acidaminophilum]

Hasse, D.; Hagemann, M.; Andersson, I.; Bauwe, H. Crystallization and preliminary X-ray diffraction analyses of the homodimeric glycine decarboxylase (P-protein) from the cyanobacterium Synechocystis sp. PCC 6803 (2010), Acta Crystallogr. Sect. F, 66, 187-191.
Organisms: Synechocystis sp.
Protein: gcvP (P74416)
Natural substrates and products: glycine + H-protein-lipoyllysine -> H-protein-S-aminomethyldihydrolipoyllysine + CO2 (P-protein is the actual glycine-decarboxylating enzyme and uses pyridoxal 5'-phosphate as a cofactor. CO2 is released in the reaction and the residual aminomethyl group is bound to the oxidized lipoamide arm of H-protein; product: the methylene group is accepted by tetrahydrofolate to yield methylene tetrahydrofolate, a major cofactor in one-carbon metabolism)
Substrates and products: glycine + H-protein-lipoyllysine -> H-protein-S-aminomethyldihydrolipoyllysine + CO2
Cofactors: pyridoxal 5'-phosphate (P-protein is the actual glycine-decarboxylating enzyme and uses pyridoxal 5'-phosphate as a cofactor)
Function: metabolism (glycine decarboxylase is a major enzyme that is involved in the C1 metabolism of all organisms and in the photorespiratory pathway of plants and cyanobacteria. GCS is also essential in the plant photorespiratory C2 cycle, which salvages 2-phosphoglycolate resulting from the oxygenation reaction catalysed by ribulose-1,5-bisphosphate carboxylase/oxygenase under atmospheric conditions. The complete GCS reaction cycle requires the cooperation of three different enzymes, P-protein, T-protein and L-protein, and the small heat-stable H-protein, pathway overview); glycine decarboxylase, or P-protein, is part of the glycine cleavage system, GCS
Subunits: dimer
Molecular weight: 215000 Da
Crystal structure: purified recombinant His-tagged enzyme, hanging drop vapour diffusion, 18°C, 0.004 ml of 40/mg/ml protein in 20 mM Tris-HCl, pH 7.8, 50 mM sodium chloride, and 10 mM 2-mercaptoethanol, are mixed with 0.004 ml of reservoir solution containing 100 mM Tris-HCl pH 7.75, 15-25% PEG 3350, 0.15-0.3 M CsCl or LiCl and 10 mM 2-mercaptoethanol, equilibration over 1 ml reservoir solution, method optimization, 1-3 days, streak-seeding at 20°C, X-ray diffraction structure determination and analysis at 2.1 A resolution
Cloning: expression of the His-tagged enzyme in Escherichia coli
Purification: recombinant His-tagged enzyme from Escherichia coli by nickel affinity and ion exchange chromatography, and gel filtration
Names used: glycine decarboxylase; glycine decarboxylase, or P-protein, is part of the glycine cleavage system, GCS; P-protein

Palmieri, M.C.; Lindermayr, C.; Bauwe, H.; Steinhauser, C.; Durner, J. Regulation of plant glycine decarboxylase by s-nitrosylation and glutathionylation (2010), Plant Physiol., 152, 1514-1528.
Organisms: Arabidopsis thaliana
Protein: GDH1 (P25855)
Inhibitors (-): 5,5'-dithiobis-(2-nitrobenzoic acid) (complete inhibition); aminoacetonitrile (the inhibitor of GDC is able to mimic mitochondrial depolarization, hydrogen peroxide production, and cell death in response to stress or harpin treatment of cultured Arabidopsis cells); harpin (the bacterial elicitor, a strong inducer of reactive oxygen species and NO, inhibits GDC activity); N-ethylmaleimide (complete inhibition); S-nitrosoglutathione (i.e. GSNO, the glycine decarboxylase complex, GDC activity is inhibited by S-nitrosoglutathione due to S-nitrosylation/S-glutathionylation of several cysteine residues, overview. The inhibition of GDC activity after GSNO treatment can be an indirect effect of ROS induced by inhibition of complex I)
Function: metabolism (the glycine decarboxylase complex, GDC, is a key enzyme of the photorespiratory C2 cycle in C3 plants, regulation of plant glycine decarboxylase by S-nitrosylation and glutathionylation, overview. GDC activity is inhibited by S-nitrosoglutathione due to S-nitrosylation/S-glutathionylation of several cysteine residues); the mitochondrial photorespiratory system is involved in the regulation of NO signal transduction in Arabidopsis thaliana; physiological function (role of GDC in the harpin-induced plant defense response, overview)
Localisation: mitochondrion
Source tissue: leaf
Subunits: peptide mapping using trypsin degestion, overview
Names used: GDC; Gly decarboxylase H1; glycine cleavage system H protein 1; glycine decarboxylase complex; glycine decarboxylase complex H; P-protein

Okamura-Ikeda, K.; Hosaka, H.; Maita, N.; Fujiwara, K.; Yoshizawa, A.C.; Nakagawa, A.; Taniguchi, H. Crystal structure of aminomethyltransferase in complex with dihydrolipoyl-H-protein of the glycine cleavage system: implications for recognition of lipoyl protein substrate, disease-related mutations, and reaction mechanism (2010), J. Biol. Chem., 285, 18684-18692.
Organisms: Escherichia coli
Natural substrates and products: glycine + H-protein-lipoyllysine -> H-protein-S-aminomethyldihydrolipoyllysine + CO2
Cofactors: pyridoxal 5'-phosphate
Names used: P-protein (part of the glycine cleavage system)

Zay, A.; Choy, F.Y.; Patrick, C.; Sinclair, G. Glycine cleavage enzyme complex: molecular cloning and expression of the H-protein cDNA from cultured human skin fibroblasts (2011), Biochem. Cell Biol., 89, 299-307.
Organisms: Homo sapiens
Protein: GCSH (P23434)
Natural substrates and products: glycine + H-protein-lipoyllysine -> H-protein-S-aminomethyldihydrolipoyllysine + CO2
Function: physiological function (the H-protein interacts with the L-protein, which is also part of the L-ketoglutarate dehydrogenase complex)
Source tissue: fibroblast
Cloning: expressed in Pichia pastoris strain GS115
Purification: Ni-NTA column chromatography
Names used: GDC; glycine cleavage enzyme complex; H-protein

Dominy, J.; Vazquez, F.; Puigserver, P. Glycine decarboxylase cleaves a malignant metabolic path to promote tumor initiation (2012), Cancer Cell, 21, 143-145.
Organisms: Mus musculus
Natural substrates and products: glycine + H-protein-lipoyllysine -> H-protein-S-aminomethyldihydrolipoyllysine + CO2
Function: physiological function (enzyme overexpression promotes glycolysis, serine/glycine metabolism, and the accumulation of pyrimidine nucleotides. Enzyme overexpression alone is able to transform NIH 3T3 cells in vitro and drive tumor formation in vivo)
Source tissue: NIH-3T3 cell; non-small cell lung cancer cell
Names used: GLDC; P-protein

Timm, S.; Florian, A.; Arrivault, S.; Stitt, M.; Fernie, A.R.; Bauwe, H. Glycine decarboxylase controls photosynthesis and plant growth (2012), FEBS Lett., 586, 3692-3697.
Organisms: Arabidopsis thaliana
Protein: ecotype Col-0
Natural substrates and products: glycine + H-protein-lipoyllysine -> H-protein-S-aminomethyldihydrolipoyllysine + CO2
Cofactors: pyridoxal 5'-phosphate
Function: physiological function (overexpression of the H-protein of glycine decarboxylase considerably enhances net-photosynthesis and growth of Arabidopsis thaliana. Glycine decarboxylase is an important feed-back signaller that contributes to the control of the Calvin-Benson cycle and hence carbon flow through both photosynthesis and photorespiration)
Localisation: mitochondrion
Names used: GDC (a four-protein system comprising three enzymes (P-protein, T-protein, and L-protein) plus H-protein)

Zhang, C.; Park, I.; Xu, F.; Li, M.; Lim, Y.; Meng, J. Transcriptionally and phylogenetically analyzing the P protein gene of glycine decarboxylase for understanding the evolution of C3-C4 species in Brassicaceae (2011), Hortic. Environ. Biotechnol., 52, 427-434.
Organisms: Brassica napus
Source tissue: mesophyll
Cloning: expressed in Arabidopsis thaliana and Moricandia arvensis using Agrobacterium tumefaciens strain GV3101
Names used: GDCP; P protein

Go, M.K.; Zhang, W.C.; Lim, B.; Yew, W.S. Glycine decarboxylase is an unusual amino acid decarboxylase involved in tumorigenesis (2014), Biochemistry, 53, 947-956 .
Organisms: Homo sapiens
Protein: GLDC (P23378)
Reaction and mechanism: glycine + [glycine-cleavage complex H protein]-N6-lipoyl-L-lysine = [glycine-cleavage complex H protein]-S-aminomethyl-N6-dihydrolipoyl-L-lysine + CO2 (mechanism of the GLDC-catalyzed reaction, detailed overview. GLDC is an unusual PLP-containing alpha-amino acid decarboxylase that removes carbon dioxide from the glycine substrate without releasing the expected amine (methylamine, a metabolic precursor of toxic formaldehyde) as a product. In an unusual decarboxylation mechanism, the resulting aminomethyl moiety is instead transferred to an accessory H-protein. (1) H-Protein is not required for glycine decarboxylation but, instead, is required for the release of the aminomethyl moiety from the quinonoid adduct. (2) Glycine decarboxylation is reversible and presumably proceeds through a stable quinonoid intermediate. (3) The physiological product of glycine decarboxylation is H-protein-S-aminomethyl dihydrolipoyllysine and not methylamine (in the absence of H-protein, the aminomethyl moiety remains as a quinonoid adduct))
Natural substrates and products: glycine + [glycine-cleavage complex H protein]-N6-lipoyl-L-lysine <=> [glycine-cleavage complex H protein]-S-aminomethyl-N6-dihydrolipoyl-L-lysine + CO2
Substrates and products: glycine + [glycine-cleavage complex H protein]-N6-lipoyl-L-lysine <=> [glycine-cleavage complex H protein]-S-aminomethyl-N6-dihydrolipoyl-L-lysine + CO2 (reversible reaction); presence of excess pyridoxal 5'-phosphate is used in the assay mixture to facilitate the displacement of the quinonoid intermediate in the absence of an acceptor for the methylamine moiety (of decarboxylated glycine) to allow multiple enzyme turnovers. Mass spectrometry and 13C NMR spectroscopy are used to determine the products of glycine decarboxylation. The assay reaction mixtures are incubated for 1 week at pH 7.0, 25°C
Cofactors: pyridoxal 5'-phosphate
Metals and ions: Mg2+ (required)
Activators (+): H-protein (upon addition of exogenous unlipoylated H-protein, kcat increases 190fold, in the absence of the lipoic acid moiety on H-protein, the methylamine adduct with pyridoxal 5'-phosphate (aminomethyl-quinonoid intermediate) is released as the product of the GLDC-catalyzed decarboxylation of glycine); lipoylated H-protein (the presence of the lipoyl moiety on H-protein does not affect the rates of GLDC (or GLDCcoexp)-catalyzed glycine decarboxylation); the presence of the lipoyl moiety on H-protein does not affect the rates of GLDC (or GLDCcoexp)-catalyzed glycine decarboxylation further corroborates the suggestion that H-protein (or lipoylated H-protein) does not directly participate in and is not required for release of CO2 from glycine in the formation of the pyridoxal 5'-phosphate-quinonoid intermediate, an important distinction that is contrary to earlier findings
KM: 0.0003 mM for glycine (pH 7.0, 25°C, recombinant coexpressed wild-type enzyme); 0.00031 mM for glycine (pH 7.0, 25°C, recombinant coexpressed wild-type enzyme in presence of lipoylated H-protein); 0.00037 mM for glycine (pH 7.0, 25°C, recombinant coexpressed wild-type enzyme in presence of H-protein); 1.3 mM for glycine (pH 7.0, 25°C, recombinant individually expressed wild-type enzyme in presence of lipoylated H-protein); 2.1 mM for glycine (pH 7.0, 25°C, recombinant individually expressed wild-type enzyme in presence of H-protein)
kcat: 0.0001 s-1 for glycine (pH 7.0, 25°C, recombinant individually expressed wild-type enzyme); 0.00014 s-1 for glycine (pH 7.0, 25°C, recombinant individually expressed wild-type enzyme in presence of lipoic acid); 0.016 s-1 for glycine (pH 7.0, 25°C, recombinant individually expressed wild-type enzyme in presence of lipoylated H-protein); 0.019 s-1 for glycine (pH 7.0, 25°C, recombinant individually expressed wild-type enzyme in presence of H-protein); 0.031 s-1 for glycine (pH 7.0, 25°C, recombinant coexpressed wild-type enzyme); 0.033 s-1 for glycine (pH 7.0, 25°C, recombinant coexpressed wild-type enzyme in presence of H-protein); 0.047 s-1 for glycine (pH 7.0, 25°C, recombinant coexpressed wild-type enzyme in presence of lipoylated H-protein)
kcat/KM: 0.009 mM-1 s-1 for glycine (pH 7.0, 25°C, recombinant individually expressed wild-type enzyme in presence of H-protein); 0.012 mM-1 s-1 for glycine (pH 7.0, 25°C, recombinant individually expressed wild-type enzyme in presence of lipoylated H-protein); 100 mM-1 s-1 for glycine (pH 7.0, 25°C, recombinant coexpressed wild-type enzyme); 150 mM-1 s-1 for glycine (pH 7.0, 25°C, recombinant coexpressed wild-type enzyme in presence of lipoylated H-protein); 890 mM-1 s-1 for glycine (pH 7.0, 25°C, recombinant coexpressed wild-type enzyme in presence of H-protein)
Function: physiological function (glycine decarboxylase is an unusual amino acid decarboxylase involved in tumorigenesis. In humans, GLDC is part of a multienzyme complex (which includes the lipoyl-containing H-protein) that couples the decarboxylation of glycine to the biosynthesis of serine)
Subunits: monomer (1 * 112730, mass spectrometry); recombinant human GLDC is active in the monomeric form, unlike GLDC orthologues in chicken and Synechocystis where the enzyme exists as a homodimer
pH optimum: 7 (assay at)
Temperature optimum: 25 °C (assay at)
Cloning: recombinant expression of codon optimized C-terminally His6-tagged enzyme GLDC in Escherichia coli strain BL21(DE3), GLDC is expressed either separately (without H-protein) or simultaneously with H-protein, coexpression of His6-tagged enzyme with codon-optimized human H-protein in Escherichia coli strain BL21(DE3) from pJexpress-416 vector
Purification: recombinant His6-tagged enzymes from Escherichia coli strain BL21(DE3) by nickel affinity chromatography and dialysis
Names used: GLDC; glycine decarboxylase

Azize, N.A.; Ngah, W.Z.; Othman, Z.; Md Desa, N.; Chin, C.B.; Md Yunus, Z.; Mohan, A.; Hean, T.S.; Syed Zakaria, S.Z.; Lock-Hock, N. Mutation analysis of glycine decarboxylase, aminomethyltransferase and glycine cleavage system protein-H genes in 13 unrelated families with glycine encephalopathy (2014), J. Hum. Genet., 59, 593-597 .
Organisms: Homo sapiens
Protein: GLDC (P23378)
Function: malfunction (glycine encephalopathy (GCE) or nonketotic hyperglycinemia is an inborn error of glycine metabolism, inherited in an autosomal recessive manner due to a defect in any one of the four enzymes aminomethyltransferase (AMT), glycine decarboxylase (GLDC), glycine cleavage system protein-H (GCSH) and dehydrolipoamide dehydrogenase in the glycine cleavage system. This defect leads to glycine accumulation in body tissues, including the brain, and causes various neurological symptoms such as encephalopathy, hypotonia, apnea, intractable seizures and possible death. Mutations in both GLDC and AMT genes are the main cause of GCE in Malaysian population)
Variants: screening of 14 patients with glycine encephalopathy (GCE) or nonketotic hyperglycinemia from 13 families and genotyping: seven patients (50%) have biallelic mutations in GLDC gene, six patients (43%) have biallelic mutations in AMT gene and one patient (7%) has a mutation identified in only one allele in GLDC gene. The majority of the mutations in GLDC and AMT are missense mutations and family specific. Two mutations R265H in AMT gene and H651R in GLDC gene occur in the Penan sub-population. No mutation is found in GCSH gene
Cloning: gene GLDC, DNA and amino acid sequence determination and analysis, genotyping
Names used: GLDC; glycine decarboxylase

Varadarajan, N.M.; Sundaram, B.; Subramani, P.A.; Kalappa, D.M.; Ghosh, S.K.; Nagaraj, V.A. Plasmodium berghei glycine cleavage system T-protein is non-essential for parasite survival in vertebrate and invertebrate hosts (2014), Mol. Biochem. Parasitol., 197, 50-55 .
Organisms: no activity in Plasmodium berghei
Protein: the malaria parasite genome encodes T-, H- and L-proteins, but no P-protein, which is a glycine decarboxylase generating the aminomethylene group. A putative GCS has been considered to be functional in the parasite mitochondrion despite the absence of a detectable P-protein homologue

Zhuang, H.; Li, Q.; Zhang, X.; Ma, X.; Wang, Z.; Liu, Y.; Yi, X.; Chen, R.; Han, F.; Zhang, N.; Li, Y. Downregulation of glycine decarboxylase enhanced cofilin-mediated migration in hepatocellular carcinoma cells (2018), Free Radic. Biol. Med., 120, 1-12 .
Organisms: Homo sapiens
Protein: GLDC (P23378)
Function: physiological function (the enzyme promotes tumor initiation and proliferation in non-small cell lung cancer and glioma and it is a putative tumor suppressor gene in gastric cancer. Knockdown of the enzyme (GLDC) enhances cancer cell migration and invasion, GLDC overexpression inhibits them. GLDC downregulation decreases ROS-mediated ubiquitination of cofilin to enhance hepatocellular carcinoma progression and intrahepatic metastasis)
Source tissue: carcinoma cell line (HCC cell line)
Names used: GLDC; glycine decarboxylase

Kang, P.J.; Zheng, J.; Lee, G.; Son, D.; Kim, I.Y.; Song, G.; Park, G.; You, S. Glycine decarboxylase regulates the maintenance and induction of pluripotency via metabolic control (2019), Metab. Eng., 53, 35-47 .
Organisms: Homo sapiens
Protein: GLDC (P23378)
Function: physiological function (key enzyme in the glycine cleavage system that regulates glycolysis and methylglyoxal production in cancer)
Source tissue: pluripotent stem cell (inhibition of the enzyme induces alterations of metabolome and advanced glycation end product (AGEs) accumulation, thereby suppressing the embryonic pluripotent state. Glycine decarboxylase-mediated regulation of glycolysis and controlling AGE accumulation is related to maintenance and induction of pluripotency)
Names used: GLDC; glycine decarboxylase

Liu, R.; Zeng, L.W.; Gong, R.; Yuan, F.; Shu, H.B.; Li, S. mTORC1 activity regulates post-translational modifications of glycine decarboxylase to modulate glycine metabolism and tumorigenesis (2021), Nat. Commun., 12, 4227 .
Organisms: Homo sapiens
Protein: GLDC (P23378)
Cofactors: pyridoxal 5'-phosphate (a pyridoxal-phosphate protein)
Function: metabolism (glycine decarboxylase is a key enzyme of glycine cleavage system that converts glycine into one-carbon units)
Expression: up-regulated (glycine decarboxylase is commonly up-regulated and plays important roles in many human cancers)
Localisation: mitochondrion
Post-translational modification: acetylation (the activity is regulated by sequential posttranslational modifications, including acetylation and polyubiquitination, and reveal critical regulatory mechanisms of glycine metabolism and tumorigenesis. Acetylation of K514 inhibits glycine catabolism and pyrimidine synthesis. In addition, this acetylation of glycine decarboxylase also primes for its K33-linked polyubiquitination and proteasomal degradation, leading to suppression of glycine metabolism and tumorigenesis); ubiquitination (the activity is regulated by sequential posttranslational modifications, including acetylation and polyubiquitination (K33-linked polyubiquitination), and reveal critical regulatory mechanisms of glycine metabolism and tumorigenesis)
Names used: GLDC; P protein

Kose, E.; Yis, U.; Hiz, S.; Arslan, N. A novel mutation in the glycine decarboxylase gene in patient with non-ketotic hyperglycinemia (2017), Neurosciences (Riyadh), 22, 131-133 .
Organisms: Homo sapiens
Protein: GLDC (P23378)
Function: malfunction (non-ketotic hyperglycinemia is an autosomal recessive inborn error of metabolism and is caused by a glycine cleavage system deficiency, resulting in high levels of glycine in all tissues including the brain)
Variants: R998Q (homozygous mutation within the GLDC gene is detected in a neonate with the neonatal type of nonketotic hyperglycinemia)

Alptekin, A.; Ye, B.; Yu, Y.; Poole, C.J.; van Riggelen, J.; Zha, Y.; Ding, H.F. Glycine decarboxylase is a transcriptional target of MYCN required for neuroblastoma cell proliferation and tumorigenicity (2019), Oncogene, 38, 7504-7520 .
Organisms: Homo sapiens
Protein: GLDC (P23378)
Function: malfunction (glycine decarboxylase (GLDC) knockdown disrupts purine and central carbon metabolism and reduces citrate production, leading to a decrease in the steady-state levels of cholesterol and fatty acids); physiological function (the enzyme catalyzes the first and rate-limiting step in glycine breakdown with the production of the one-carbon unit 5,10-methylene-tetrahydrofolate. Critical role of the enzyme (GLDC) in sustaining the proliferation of neuroblastoma cells with high-level GLDC expression)
Expression: up-regulated (glycine decarboxylase (GLDC) is a direct transcriptional target of MYCN. As a result, GLDC expression is markedly elevated in neuroblastoma tumors and cell lines amplified by the oncogene)
Source tissue: neuroblastoma cell line
Application: diagnostics (high glycine decarboxylase expression is associated with poor prognosis and advanced stages of neuroblastoma. MYCN amplification is a biomarker for glycine decarboxylase-based therapeutic strategies against high-risk neuroblastoma)
Names used: GLDC; glycine decarboxylase

Berezowska, S.; Galvan, J.A.; Langer, R.; Bubendorf, L.; Savic, S.; Gugger, M.; Schmid, R.A.; Marti, T.M. Glycine decarboxylase and HIF-1alpha expression are negative prognostic factors in primary resected early-stage non-small cell lung cancer (2017), Virchows Arch., 470, 323-330 .
Organisms: Homo sapiens
Protein: GLDC (P23378)
Function: physiological function (critical enzyme of tumor-initiating cells and a driver of tumorigenesis in lung non-small cell cancer)
Application: diagnostics (expression of HIF-1alpha and glycine decarboxylase (GLDC) are associated with shorter tumor-related survival, although not independent from each other. The combination of GLDC and HIF-1alpha expression emerges as an independent prognostic factor in in early-stage lung non-small cell cancer (NSCC))
Names used: GLDC; glycine decarboxylase